Organism: Brucella abortus (strain 2308)

Sub-pathway: menaquinol from 1,4-dihydroxy-2-naphthoate
Step 2 of 2: Ubiquinone/menaquinone biosynthesis C-methyltransferase UbiE, gene ubiE (BAB2_1026), UniProt Q2YJM4, EC 2.1.1.163, 2.1.1.201
  a 2-demethylmenaquinol + S-adenosyl-L-methionine = a menaquinol + S-adenosyl-L-homocysteine + H(+) [RHEA:42640]
  a 2-methoxy-6-(all-trans-polyprenyl)benzene-1,4-diol + S-adenosyl-L-methionine = a 5-methoxy-2-methyl-3-(all-trans-polyprenyl)benzene-1,4-diol + S-adenosyl-L-homocysteine + H(+) [RHEA:28286]
  Function: Methyltransferase required for the conversion of demethylmenaquinol (DMKH2) to menaquinol (MKH2) and the conversion of 2-polyprenyl-6-methoxy-1,4-benzoquinol (DDMQH2) to 2-polyprenyl-3-methyl-6-methoxy-1,4-benzoquinol (DMQH2).
  Evidence for the pathway: by sequence model

Pathway: menaquinone biosynthesis (quinol/quinone metabolism) in Brucella abortus (strain 2308).
